Etoxazole
KEGG compound C18495

## Properties
  Formula: C21H23F2NO2
  Exact mass: 359.1697
  Mol weight: 359.41

## Classification
  Pesticides > Pesticides > Insecticides > Acaricides

## Cross-references
  CAS: 153233-91-1
  PubChem: 124489169
